Organism: Mus musculus

Receptors in cell-cell communication lists:
- Dysf (Dysferlin): listed by Cain 2020, LIANA mouse consensus, Skelly 2018
- A0A0N4SV63: listed by OmniPath ligrecextra; PMID 32196115

Ligand: Qdpr
Protein name: Dihydropteridine reductase